# ASPA
Organism: Homo sapiens
Identifier: P45381
Protein name: Aspartoacylase

Regulation collected from pathway and interaction resources:
Signalling regulators without a cited paper, each activates ASPA: C2, C4B+2, NOD2 [KEGG]
Binding partners, no direction known: ACY3 [HINT, HuRI, InnateDB, IntAct; PMID 25910212, 25416956, 32296183]; ASPA [DIP, HINT, HPRD; PMID 17194761, 17850744, 18293939, 25003821, 16189514]; FOXO1 [KEGG]

Intercellular roles and location: intracellular